SPACA4: pathway-derived functional interactions
Reactome functional interaction network. Organism: Homo sapiens.

SPACA4 is acted on by [catalysis] GPLD1.